# Cd2ap-Cdh3-Ctnnd1-Nphs1 complex

Organism: Rattus norvegicus
Source: CORUM
Cell line: kidney epithelium
Purification: coimmunoprecipitation; pull down
Reference: PMID 15331416

Experiments were done in rat glomeruli. The results verify that nephrin, adherens junction proteins, and CD2AP are components of a multiprotein complex in glomeruli as well as in MDCK-nephrin cells.

Subunits (4):
- Cd2ap (CD2-associated protein): CD2-associated protein
- Cdh3 (cadherin 3): P-cadherin
- Ctnnd1 (catenin delta 1): Catenin (Cadherin associated protein), delta 1 (Predicted), isoform CRA_a
- Nphs1 (NPHS1 adhesion molecule, nephrin): Nephrin

Synonyms: Nephrin-cadherin complex
Functions: single organismal cell-cell adhesion; cell-cell junction organization; cell-cell junction assembly; cell-cell junction
